Organism: Burkholderia pseudomallei (strain K96243)

Member: Phosphatidylglycerol--prolipoprotein diacylglyceryl transferase, gene lgt (BPSL0971), UniProt Q63WB7, EC 2.5.1.145
  L-cysteinyl-[prolipoprotein] + a 1,2-diacyl-sn-glycero-3-phospho-(1'-sn-glycerol) = an S-1,2-diacyl-sn-glyceryl-L-cysteinyl-[prolipoprotein] + sn-glycerol 1-phosphate + H(+) [RHEA:56712]
  Location: Cell inner membrane; Multi-pass membrane protein
  Function: Catalyzes the transfer of the diacylglyceryl group from phosphatidylglycerol to the sulfhydryl group of the N-terminal cysteine of a prolipoprotein, the first step in the formation of mature lipoproteins.
  Evidence for the pathway: by sequence model

Pathway: lipoprotein biosynthesis (diacylglyceryl transfer) (protein modification) in Burkholderia pseudomallei (strain K96243).
